A KEGG ortholog group

## Functional classification
- KEGG Orthology (KO) > Brite Hierarchies > Protein families: genetic information processing > Membrane trafficking
- Membrane trafficking > Endoplasmic reticulum (ER) - Golgi transport > Others > Oxysterol-binding proteins

Name of this ortholog: oxysterol-binding protein 2
KEGG ortholog K20462
Symbol: OSBP2, ORP4

## Genes in model organisms
- Homo sapiens (human): OSBP2
- Mus musculus (house mouse): Osbp2
- Rattus norvegicus (rat): Osbp2
- Danio rerio (zebrafish): osbp2b, osbp2a

## References
- Moreira EF et al. Molecular and biochemical characterization of a novel oxysterol-binding protein (OSBP2) highly expressed in retina. J Biol Chem 276:18570-8 (2001) PMID:11278871
